Pathway figure: Roles and Mechanisms of Deubiquitinases (DUBs) in Breast Cancer Progression and Targeted Drug Discovery
Paper: Roles and Mechanisms of Deubiquitinases (DUBs) in Breast Cancer Progression and Targeted Drug Discovery. Sixuan Li, et al. Life (Basel). 2021 Sep;11(9):965. PMC8467271, F3
Candidate Homo sapiens genes, from OCR of the figure and alias matching: UCHL1, TBR1, USP15, TRAF4, USP4, SMAD3, USP9X, SMAD4, OTUD1, SMURF2, SMAD7
Candidate Mus musculus genes, from OCR of the figure and alias matching: Uchl1, Tbr1, Usp15, Traf4, Usp4, Smad3, Usp9x, Smad4, Otud1, Smurf2, Smad7

Caption: The role of DUBs in TGF-β-mediated breast cancer metastasis. DUBs regulate the TGF-β pathway to function in breast cancer metastasis. UCHL1. USP15 and USP4 stabilize membrane TGF-β type I receptor (TβRI) via deubiquitination, and thus promote TGF-β-induced metastasis. UCHL1 is released by exosomes. USP15 is recruited to TβRI with the assistance of TRAF4. USP4 is phosphorylated by AKT, which promotes its migration from nucleus to cytoplasm and membrane. In contrast, OTUD1 downregulates TβRI by stabilizing the SMAD7–SMUF2 complex, which constructs a E3 ubiquitin ligase targeting TβRI for degradation. Elevated free fatty acid (FFA) promotes TGF-β-induced ERK activation, which phosphorylates SMAD4 and promotes the formation of the USP9X–Smad4–Smad3 complex, enhancing transcription of downstream genes of the TGF-β pathway.
